Mechanisms underlying radio-resistance in CSCs
Cancer stem cells: a target for overcoming therapeutic resistance and relapse. Shuo Zhang, et al. Cancer Biol Med. 2023 Dec 15;20(12). PMC10845928, F3

The mechanisms underlying radio-resistance in CSCs. Upon radiation, multiple signaling pathways are triggered to induce resistance and maintain stemness in CSCs. First, radiation induces the expression of Exo1 and RAD51, which are involved in DNA repair. The JAK/STAT3 pathway is triggered by radiation, then activates the following CCND2 signaling and subsequent G1-to-S transition. Radiation also alters the cell cycle through ATM/ATR-associated signaling. In CSCs, miR-18a-5p overexpression degrades ATR and HIF-1α, thereby overcoming resistance to radiation. Additionally, ΔNp63α promotes the transcription of ribosome S6 protein kinase 4 (RSK4). Then, RSK4 phosphorylates GSK-3β at Ser9, which leads to the transcription of β-catenin-mediated stemness-related genes. Moreover, autophagy-related proteins are upregulated in some CSCs, where CSCs are involved in radio-resistance

Possible Homo sapiens genes, matched automatically to the figure's text: EXO1, RAD51, STAT3, ATM, ATR, CCND2, CDC25A, CDK2, ATG14
